Reaction: acetyl-CoA (MNXM1104266) + 2-oxoadipate (MNXM263) + H2O (WATER) = (R)-dihomocitrate (MNXM1369581) + H(+) (MNXM1) + CoA (MNXM727276)
Mass and charge balanced.

The same reaction in each source database:
- KEGG: 2-Oxoadipate + Acetyl-CoA + H2O <=> (R)-(Homo)2-citrate + CoA
- Rhea: 2-oxoadipate + acetyl-CoA + H2O = (R)-dihomocitrate + CoA + H(+)
- ModelSEED: H2O + Acetyl-CoA + 2-Oxoadipate = CoA + H+ + (R)-(homo)2citrate

Names: acetyl-CoA:2-oxoadipate C-acetyltransferase (thioester-hydrolysing, carboxymethyl forming); R08331
EC numbers: 2.3.3.-; 4.1.3.-
Source identifiers: KEGG R08331, Rhea 44924, ModelSEED rxn11858
MetaNetX MNXR196134
